Overactivation, NMDARs
Key event 388, AOP-Wiki

Level of organisation: Cellular
Cell type: neuron
Organ: brain
Component: process NMDA glutamate receptor activity (GO:0004972), object NMDA selective glutamate receptor complex (GO:0017146), action increased
Component: process abnormal excitatory postsynaptic current amplitude (MP:0011267), object dendritic spine membrane (GO:0032591), action morphological change
Upstream events: Binding of agonist, Ionotropic glutamate receptors; Increased, glutamate; N/A, Neurodegeneration; Activation, Glutamate-gated chloride channels
Downstream events: Increased, Intracellular Calcium overload; Status epilepticus; Increase, Cell membrane depolarization; Acetylcholinesterase (AchE) Inhibition; Decreased, Neuronal network function in adult brain; Neuroinflammation
Taxa (evidence): human (high), mouse (high), rat (high), zebrafish (high)
Life stages: During brain development, adulthood and aging (high)
Sex: Male (high)

Part of:
- Binding of agonists to ionotropic glutamate receptors in adult brain causes excitotoxicity that mediates neuronal cell death, contributing to learning and memory impairment. (AOP 48, as key event)
- Acetylcholinesterase Inhibition Leading to Neurodegeneration (AOP 281, as key event)
- Calcium overload in dopaminergic neurons of the substantia nigra leading to parkinsonian motor deficits (AOP 464, as molecular initiating event)
- Neuron defect induced early behavioral change (AOP 471, as key event)
- Binding of chemicals to ionotropic glutamate receptors leads to impairment of learning and memory via loss of drebrin from dendritic spines of neurons (AOP 475, as key event)

How it works:
Biological state: Please see MIE NMDARs, Binding of antagonist
Biological compartments: Please see MIE NMDARs, Binding of antagonist
General role in biology: Please see MIE NMDARs, Binding of antagonist
The above chapters belong to the AOP entitled: Chronic binding of antagonist to N-methyl-D-aspartate receptors (NMDARs) during brain development induces impairment of learning and memory abilities since the general characteristic of the NMDA receptor biology is the same for both AOPs.
Additional text, specific for this AOP:
At resting membrane potentials, NMDA receptors are inactive. Depending on the specific impulse train received, the NMDA receptor activation triggers long term potentiation (LTP) or long-term depression (LTD) (Malenka and Bear, 2004; Luscher and Malenka, 2012). LTP (the opposing process to LTD) is the long-lasting increase of synaptic strength. For LTP induction both pre- and postsynaptic neurons need to be active at the same time because the postsynaptic neuron must be depolarized when glutamate is released from the presynaptic bouton to fully relieve the Mg2+ block of NMDARs that prevents ion flows through it. Sustained activation of AMPA or KA receptors by, for instance, a train of impulses arriving at a pre-synaptic terminal, depolarizes the post-synaptic cell, releasing Mg2+ inhibition and thus allowing NMDA receptor activation. Unlike GluA2-containing AMPA receptors, NMDA receptors are permeable to calcium ions as well as being permeable to other ions. Thus NMDA receptor activation leads to a calcium influx into the post-synaptic cells, a signal that is instrumental in the activation of a number of signalling cascades (Calcium-dependent processes are describe in Key Event Calcium influx, increased). Postsynaptic Ca2+ signals of different amplitudes and durations are able to induce either LPT or LTD.
Conversely to LTP, LTD is induced by repeated activation of the presynaptic neuron at low frequencies without postsynaptic activity (Luscher and Malenka, 2012). Therefore, under physiological conditions LTD is one of several processes that serves to selectively weaken specific synapses in order to make constructive use of synaptic strengthening caused by LTP. This is necessary because, if allowed to continue increasing in strength, synapses would ultimately reach a ceiling level of efficiency, which would inhibit the encoding of new information (Purves, 2008).
LTD is an activity-dependent reduction in the efficacy of neuronal synapses lasting hours or longer following a long patterned stimulus. It has also been found to occur in different types of neurons however, the most common neurotransmitter involved in LTD is L-glutamate that acts on the NMDARs, AMPAR, KARs and metabotropic glutamate receptors (mGluRs). It can result from strong synaptic stimulation (as occurs e.g. in the cerebellar Purkinje cells) or from persistent weak synaptic stimulation (as in the hippocampus) resulting mainly from a decrease in postsynaptic AMPA receptor density, although a decrease in presynaptic neurotransmitter release may also play a role. Moreover, cerebellar LTD has been hypothesized to be important for motor learning and hippocampal LTD may be important for the clearing of old memory traces (Nicholls et al., 2008; Mallere et al., 2010). The main molecular mechanism underlying-LTD is the phosphorylation of AMPA glutamate receptors and their synaptic elimination (Ogasawara et al., 2008).
It is now commonly understood in the field of spine morphology that long lasting NMDAR-dependent LTD causes dendritic spine shrinkage, reduces number of synaptic AMPA receptors (Calabrese et al., 2014), possibly leading to synaptic dysfunction, contributing to decreased neuronal network function and impairment of learning and memory processes.
Additional text, specific for the AOP “Acetylcholinesterase inhibition leading to neurodegeneration”:
Seizures caused by cholinesterase dependent mechanisms result in an excess of glutamate release that activates the NMDA receptors. As a result, intracellular Ca2+ levels at the postsynaptic neuron can overload the calcium-control mechanisms, activating without control all the calcium-dependent enzymes (proteases, lipases…) (Deshpande et al., 2014; Garcia-Reyero et al., 2016). In cases of strong acetylcholinesterase inhibition of the CNS, the NMDAR overactivation initiated by cholinergic mechanisms can result, after the initial seizure activity (focal seizure), in the development of status epilepticus. This key event separates the initial toxicity, driven by cholinergic activity, from the secondary toxicity, which is cholinergic independent (McDonough and Shih, 1997).

How it is measured or detected:
Methods that have been previously reviewed and approved by a recognized authority should be included in the Overview section above. All other methods, including those well established in the published literature, should be described here. Consider the following criteria when describing each method: 1. Is the assay fit for purpose? 2. Is the assay directly or indirectly (i.e. a surrogate) related to a key event relevant to the final adverse effect in question? 3. Is the assay repeatable? 4. Is the assay reproducible?
No OECD methods are available to measure the activation state of NMDA receptors.
The measurement of the activation or the inhibition of NMDA receptors is done indirectly by recording the individual ion channels that are selective to Na+, K+ and Ca2+ by the patch clamp technique. This method relies on lack of measurable ion flux when NMDA ion channel is closed, whereas constant channel specific conductance is recorded at the open state of the receptor (Blanke and VanDongen, 2009). Furthermore, this method is based on the prediction that activation or inhibition of an ion channel results from an increase in the probability of being in the open or closed state, respectively (Ogdon and Stanfield, 2009; Zhao et al., 2009).
The whole-cell patch clamp recording techniques have also been used to study synaptically-evoked NMDA receptor-mediated excitatory or inhibitory postsynaptic currents (EPSCs and IPSCs, respectively) in brain slices and neuronal cells, allowing the evaluation of the activated or inhibited state of the receptor.
Microelectrode array (MEA) recordings are used to measure mainly spontaneous network activity of cultured neurons (Keefer et al., 2001, Gramowski et al., 2000 and Gopal, 2003; Johnstone et al., 2010). However, using specific agonists and antagonists of a receptor, including NMDAR, MEA technology can be used to measure evoked activity, including glutamatergic receptor function (Lantz et al., 2014). For example it has been shown that MEA-coupled neuronal cortical networks are very sensitive to pharmacological manipulation of the excitatory ionotropic glutamatergic transmission (Frega et al., 2012). MEAs can also be applied in higher throughput platforms to facilitate screening of numerous chemical compounds (McConnell et al., 2012).
Excessive excitability can be also measured directly by evaluating the level of the extracellular glutamate using the enzyme-based microelectrode arrays. This technology is capable of detecting glutamate in vivo, to assess the effectiveness of hyperexcitability modulators on glutamate release in brain slices. Using glutamate oxidase coated ceramic MEAs coupled with constant voltage amperometry, it is possible to measure resting glutamate levels and synaptic overflow of glutamate after K(+) stimulation in brain slices (Quintero et al., 2011).
Neuronal network function can be also measured using optical detection of neuronal spikes both in vivo and in vitro (Wilt et al., 2013).
Drebrin immunocytochemistry: drebrin, a major actin-filament-binding protein localized in mature dendritic spines is a target of calpain mediated proteolysis under excitotoxic conditions induced by the overactivation of NMDARs. In cultured rodent neurons, degradation of drebrin was confirmed by the detection of proteolytic fragments, as well as a reduction in the amount of full-length drebrin. The NMDA-induced degradation of drebrin in mature neurons occurres concomitantly with a loss of f-actin. Biochemical analyses using purified drebrin and calpain revealed that calpain degraded drebrin directly in vitro. These findings suggest that calpain-mediated degradation of drebrin is mediated by excitotoxicity, regardless of whether they are acute or chronic. Drebrin (A and E) regulates the synaptic clustering of NMDARs. Therefore, degradation of drebrin can be used as a readout for excitotoxicity induced by NMDAR overactivation. Degradation of drebrin can be evaluated quantitatively by Western blot analysis (mRNA evel) or by immunocytochemistry (at protein level) (Chimura et al., 2015: Sekino et al., 20069.
NMDAR overactivation-induced long lasting LTD can be measured by the dendritic spine shrinkage by quantification of cofilin and phospho-cofilin in neurons expressing eGFP and combined with immunocytochemical techniques (Calabrese et al., 2014).

Taxonomic applicability:
It is important to note that in invertebrates the glutamatergic synaptic transmission has an inhibitory and not an excitatory role like in vertebrates. This type of neurotransmission is mediated by glutamate-gated chloride channels that are members of the ‘cys-loop’ ligand-gated anion channel superfamily found only in invertebrates. The subunits of glutamate-activated chloride channel have been isolated from C. elegans and from Drosophila (Blanke and VanDongen, 2009).

References:
Blanke ML, VanDongen AMJ., Activation Mechanisms of the NMDA Receptor. In: Van Dongen AM, editor. Biology of the NMDA Receptor. Boca Raton (FL): CRC Press; 2009, Chapter 13. Available from: http://www.ncbi.nlm.nih.gov/books/NBK5274/.
Calabrese B, Saffin JM, Halpain S. Activity-dependent dendritic spine shrinkage and growth involve downregulation of cofilin via distinct mechanisms. PLoS One., 2014, 16;9(4):e94787.
Chimura T., Launey T., Yoshida N.,Calpain-Mediated Degradation of Drebrin by Excitotoxicity In vitro and In vivo PLOS ONE, 2015, |DOI:10.1371/journal.pone.0125119.
Deshpande, L. S., D. S. Carter, K. F. Phillips, R. E. Blair and R. J. DeLorenzo (2014), "Development of status epilepticus, sustained calcium elevations and neuronal injury in a rat survival model of lethal paraoxon intoxication”, NeuroToxicology 44: 17-26. DOI: 10.1016/j.neuro.2014.04.006.
Frega M, Pasquale V, Tedesco M, Marcoli M, Contestabile A, Nanni M, Bonzano L, Maura G, Chiappalone M., Cortical cultures coupled to micro-electrode arrays: a novel approach to perform in vitro excitotoxicity testing. Neurotoxicol Teratol. 2012: 34(1):116-27.
Garcia-Reyero, N., L. Escalon, E. Prats, M. Faria, A. M. V. M. Soares and D. Raldúa (2016), "Targeted Gene Expression in Zebrafish Exposed to Chlorpyrifos-Oxon Confirms Phenotype-Specific Mechanisms Leading to Adverse Outcomes”, Bulletin of Environmental Contamination and Toxicology 96(6): 707-713. DOI: 10.1007/s00128-016-1798-3.
Gopal K., Neurotoxic effects of mercury on auditory cortex networks growing on microelectrode arrays: a preliminary analysis. Neurotoxicol Teratol., 2003, 25: 69-76.
Gramowski A, Schiffmann D, Gross GW., Quantification of acute neurotoxic effects of trimethyltin using neuronal networks cultures on microelectrode arrays. Neurotoxicology, 2000, 21: 331-342.
Johnstone AFM, Gross GW, Weiss D, Schroeder O, Shafer TJ.,Use of microelectrode arrays for neurotoxicity testing in the 21st century Neurotoxicology, 2000, 31: 331-350.
Keefer E, Norton S, Boyle N, Talesa V, Gross G., Acute toxicity screening of novel AChE inhibitors using neuronal networks on microelectrode arrays. Neurotoxicology, 2001, 22: 3-12.
Lantz SR, Mack CM, Wallace K, Key EF, Shafer TJ, Casida JE. Glufosinate binds N-methyl-D-aspartate receptors and increases neuronal network activity in vitro. Neurotoxicology. 2014, 45:38-47.
Luscher C. and Malenka R.C., NMDA Receptor-Dependent Long-Term Potentiation and Long-Term Depression (LTP/LTD). Cold Spring Harb Perspect Biol., 2012, 4:a005710.
Malenka RC, Bear MF., LTP and LTD: An embarrassment of riches. Neuron, 2004, 44: 5–21.
Malleret G, Alarcon JM, Martel G, Takizawa S, Vronskaya S, Yin D, Chen IZ, Kandel ER, Shumyatsky GP., Bidirectional regulation of hippocampal long-term synaptic plasticity and its influence on opposing forms of memory". J Neurosci., 2010, 30 (10): 3813–25.
McConnell ER, McClain MA, Ross J, LeFew WR, Shafer TJ., Evaluation of multi-well microelectrode arrays for neurotoxicity screening using a chemical training set Neurotoxicology, 2012, 33: 1048-1057.
McDonough, J. H., Jr. and T. M. Shih (1997), "Neuropharmacological mechanisms of nerve agent-induced seizure and neuropathology”, Neurosci Biobehav Rev 21(5): 559-579.
Nicholls RE, Alarcon JM, Malleret G, Carroll RC, Grody M, Vronskaya S, Kandel ER., Transgenic mice lacking NMDAR-dependent LTD exhibit deficits in behavioral flexibility". Neuron, 2008, 58 (1): 104–17.
Ogasawara H, Doi T, Kawato M. Systems biology perspectives on cerebellar long-term depression. Neurosignals, 2008, 16 (4): 300–17.
Ogdon D, Stanfield P., Patch clamp techniques for single channel and whole-cell recording. Chapter 4, pages 53-78, (http://www.utdallas.edu/~tres/microelectrode/microelectrodes_ch04.pdf).
Paradiso MA, Bear MF, Connors BW., Neuroscience: exploring the brain. 2007, Hagerstwon, MD: Lippincott Williams & Wilkins. p. 718. ISBN 0-7817-6003-8.
Purves D., Neuroscience (4th ed.). Sunderland, Mass: Sinauer., 2008, pp. 197–200. ISBN 0-87893-697-1.
Sekino Y, Tanaka S, Hanamura K, Yamazaki H, Sasagawa Y, Xue Y, Hayashi K, Shirao T., Activation of N-methyl-D-aspartate receptor induces a shift of drebrin distribution: disappearance from dendritic spines and appearance in dendritic shafts. Mol Cell Neurosci. 2006, 31(3):493-504.
Quintero JE, Pomerleau F, Huettl P, Johnson KW, Offord J, Gerhardt GA. 2011. Methodology for rapid measures of glutamate release in rat brain slices using ceramic-based microelectrode arrays: basic characterization and drug pharmacology. Brain Res.2011, 1401:1-9.
Wilt BA, Fitzgerald JE, Schnitzer MJ., Photon shot noise limits on optical detection of neuronal spikes and estimation of spike timing. Biophys J. 2013, 8; 104(1):51-62.
Zhao Y, Inayat S, Dikin DA, Singer JH, Ruoff RS, Troy JB., Patch clamp techniques: review of the current state of art and potential contributions from nanoengineering. Proc. IMechE 222, Part N: J. Nanoengineering and Nanosystems, 2009, 149. DOI: 10.1243/17403499JNN149.